MNXR197230: thioglucosidase

Reaction: 4-methoxyglucobrassicin + H2O = 4-methoxy-3-indolylmethyl glucosinolate aglycone + D-glucose + H(+)
Mass and charge balanced.
EC numbers: 3.2.1.147 (thioglucosidase)

The same reaction in each source database:
- MetaCyc RXNQT-4359: 4-methoxyglucobrassicin + H2O => 4-methoxy-3-indolylmethyl glucosinolate aglycone + D-glucopyranose + H+
